EPX: pathway-derived functional interactions
Reactome functional interaction network. Organism: Homo sapiens.

- EPX is acted on by [expression control] CEBPB, EGR1, HIF1A, NFKB1, SMAD3, SMAD4.